Pathway figure: Location of 2,4DNT impacted genes in the pathway association network
Paper: A new approach to construct pathway connected networks and its application in dose responsive gene expression profiles of rat liver regulated by 2,4DNT. Sudhir Chowbina, et al. BMC Genomics. 2010;11(Suppl 3):S4-S4. PMC2999349, F3
Candidate Homo sapiens genes, from OCR of the figure and alias matching: PLCB1, PPP2R2B, PTPRD, PTPRG, RDH16

Caption: Location of 2,4DNT impacted genes in the pathway association network. Select genes that are differentially expressed in 99.5 mg/kg 2,4DNT exposures are indicated by blue arrows. PPP2R2B = Serine/threonine-protein phosphatase 2A 55 kDa regulatory subunit B beta isoform. PLCB1 = 1-phosphatidylinositol-4,5-bisphosphate phosphodiesterase beta-1. CACNA1D = Voltage-dependent L-type calcium channel subunit alpha-1D. PTPRD = Receptor- type tyrosine-protein phosphatase delta; PTPRG = Receptor-type tyrosine-protein phosphatase gamma. RDH16 = Retinol dehydrogenase 16.
